Organism: Burkholderia xenovorans LB400
Source: RegPrecise 3
Regulator type: Transcription factor
Size: 6 genes in 2 operons
Method: comparative genomics reconstruction; positions are relative to the first gene's start codon

Regulated operons:
Operon gbtA-gbtD-gbtB-gbtC
  Site: GTGGTTC-(16)-ATGGTTC-(9)-GAACCGT at -129 (score 11.9)
  gbtA (Bxe_B2933): Predicted gamma-aminobutyrate ABC transporter, ATP-binding component
  gbtD (Bxe_B2932): Predicted gamma-aminobutyrate ABC transporter, periplasmic binding protein
  gbtB (Bxe_B2931): Predicted gamma-aminobutyrate ABC transporter, permease component
  gbtC (Bxe_B2930): Predicted gamma-aminobutyrate ABC transporter, permease component
Operon gabT-gabD
  Site: TTGGCTC-(16)-ATGGCTC-(9)-GAGCCAA at -114 (score 11.9)
  gabT (Bxe_B0834): Gamma-aminobutyrate:alpha-ketoglutarate aminotransferase (EC 2.6.1.19)
  gabD (Bxe_B0833): Succinate-semialdehyde dehydrogenase [NADP+] (EC 1.2.1.16)

Regulon: GabR regulon
Biological process: Gamma-aminobutyrate utilization
Effector: Gamma-aminobutyric acid
Regulator family: GntR/MocR
Regulator locus tag: Bxe_B0835, Bxe_B2934
Regulog: GabR - Burkholderia
